Relations of Homo sapiens PLPPR2 in Comparative Toxicogenomics Database, through Pathway Commons
Gene-to-gene relations here were derived automatically, often by joining two papers through a shared chemical. They need not mean that one gene acts on the other.

PLPPR2 has its expression controlled by INS [PMID 28628672].
PLPPR2 is affected by 1,1,1-Trichloro-2-(o-chlorophenyl)-2-(p-chlorophenyl)ethane [PMID 19371625]; 3-isobutyl-1-methyl-7H-xanthine [PMID 28628672]; Aflatoxin B2 alpha [PMID 30157460]; Lactic Acid [PMID 30851411]; Resveratrol [PMID 19371625]; aflatoxin B1 [PMID 30157460]; aristolochic acid A [PMID 33212167]; atrazine [PMID 22378314]; benzo[e]pyrene [PMID 30157460]; bisphenol A [PMID 19371625, 31601247]; bisphenol F [PMID 28628672]; dexamethasone [PMID 28628672]; diazinon [PMID 22964155]; doxorubicin [PMID 29803840]; fulvestrant [PMID 31601247]; genistein [PMID 19371625]; indometacin [PMID 28628672]; methapyrilene [PMID 30157460]; ozone [PMID 35430440]; paracetamol [PMID 22230336, 33387578]; sunitinib [PMID 31533062]; urethane [PMID 28818685]; valproic acid [PMID 28001369, 29154799]; zearalenone [PMID 19371625].